ROBO1 (roundabout, axon guidance receptor, homolog 1 (Drosophila))
Signalling relations curated in SPIKE. Organism: Homo sapiens.

- Upstream: ABL1 inhibits (-) ROBO1 by phosphorylation [ 0, PMID 17618275] [Colicelli 2010, PMID 20841568]
- Interacts with: TUBB4A (Y2H) [PMID 17145710]; TUBB3 (IP) [PMID 16169070]; MAPK14 (Y2H) [PMID 20936779]; ROBO2 (Y2H) [PMID 12504588, 17145710]; TUBB (Y2H) [PMID 16169070]; SLIT1 (IP) [PMID 16713569]